Possible Homo sapiens genes, matched automatically to the figure's text: BID, MCL1, BCL2, BAX
Possible Mus musculus genes, matched automatically to the figure's text: Bid, Mcl1, Bcl2, Bax

Caption: A. Intrinsic apoptosis pathway is controlled by the interaction network of BCL2 family proteins.B. MCL1 suppresses apoptosis by antagonizing BAX and BAK. Upon cytotoxic stimulation, MCL1 proteasomal degradation or binding with BH3-only proteins results in BAX/BAK oligomerization, leading to cytochrome c release.
Paper: The regulation of neuronal autophagy and cell survival by MCL1 in Alzheimer’s disease. Abdol-Hossein Rezaeian, et al. Acta Mater Med. ;1(1):42-55. PMC8883233, F2
Pathway figure: MCL1-mediated regulation of apoptosis
